Relations of Homo sapiens CHD9 in Comparative Toxicogenomics Database, through Pathway Commons
This database curates links between chemicals and genes. Its gene-to-gene pairs are inferred by rule, often only because both genes are linked to the same chemical, so the cited papers may not show a direct effect.

CHD9 has its expression controlled by INS [PMID 28628672]; NOG [PMID 27188386].
CHD9 has its state changed by ADIPOQ [PMID 19081562, 29389661]; AKR1C3 [PMID 19010312, 20036328, 29389661]; AQP7 [PMID 11972053, 32406909]; AQP9 [PMID 11972053, 19341753, 32406909]; AS3MT [PMID 28537708, 32406909]; BMP15 [PMID 22366471, 29389661]; BMP2 [PMID 23313114, 29389661]; CGA [PMID 19501113, 20378682, 22451503, 29389661]; CGB3 [PMID 8263139, 18191855, 19368227, 20130263, 22429990, 22461451 and 2 more]; CGB5 [PMID 8263139, 18191855, 19368227, 20130263, 22429990, 22461451 and 2 more]; CGB8 [PMID 8263139, 18191855, 19368227, 20130263, 22429990, 22461451 and 2 more]; COMT [PMID 15288375, 29389661]; CTSL [PMID 23968587, 32406909]; CYP19A1 [PMID 9435150, 16024248, 16030167, 16054388, 16569475, 21259292 and 4 more]; CYP1A1 [PMID 29389661, 31374317]; CYP2C19 [PMID 9714305, 29389661]; ESR1 [PMID 16061840, 29389661]; ESRRA [PMID 20351196, 29389661]; FGF8 [PMID 29389661]; FGF9 [PMID 22798350, 29389661]; FSHB [PMID 8263139, 17028438, 18535249, 19081562, 19501113, 22067323 and 12 more]; GDF9 [PMID 22366471, 29389661]; GSTO1 [PMID 16930657, 32406909]; HSD17B1 [PMID 16054388, 18855374, 29389661]; HSD17B12 [PMID 16166196, 17280614, 17641292, 29389661].
CHD9 has its state changed by HSD17B2 [PMID 16054388, 29389661]; HSD17B4 [PMID 16054388, 29389661]; HSD17B7 [PMID 16054388, 29389661]; IGF1 [PMID 17656051, 19081562, 21239528, 21315524, 22798350, 23152920 and 2 more]; IGF2 [PMID 24055520, 29389661]; LHB [PMID 8263139, 19394185, 23433069, 29389661]; NAMPT [PMID 23315983, 29389661]; PNP [PMID 12928150, 19248796, 32406909]; PRL [PMID 2943108, 12650681, 29389661]; SLCO1B1 [PMID 16479312, 32406909]; SULT1E1 [PMID 29389661]; TGFB1 [PMID 18635743, 29389661]; TNF [PMID 16030167, 29389661].
CHD9 is affected by (-)-epigallocatechin 3-gallate [PMID 22079256]; 17beta-estradiol [PMID 29389661, 31614463, 32622090]; 17beta-hydroxy-17-methylestra-4,9,11-trien-3-one [PMID 28751236]; 3-isobutyl-1-methyl-7H-xanthine [PMID 28628672]; 4,4'-sulfonyldiphenol [PMID 28628672, 29389661]; CGP 52608 [PMID 28238834]; FR900359 [PMID 37730182]; Lactic Acid [PMID 30851411]; Selenium [PMID 19244175]; all-trans-retinoic acid [PMID 23724009, 33167477]; aristolochic acid A [PMID 33212167]; arsenite(3-) [PMID 32406909]; benzo[a]pyrene [PMID 20064835, 27901495, 30157460]; benzo[a]pyrene diol epoxide I [PMID 19150397, 26238291]; bisphenol A [PMID 28628672, 28751236]; bisphenol F [PMID 31601247]; calcitriol [PMID 16002434]; chromium(6+) [PMID 30690063]; clorgyline [PMID 19691856]; coumarin [PMID 35688186]; cyproterone acetate [PMID 28751236]; dexamethasone [PMID 28628672]; dorsomorphin [PMID 27188386]; doxorubicin [PMID 29803840]; ethyl methanesulfonate [PMID 23649840].
CHD9 is affected by folic acid [PMID 21867686]; formaldehyde [PMID 20655997]; fulvestrant [PMID 31601247]; indometacin [PMID 28628672]; isobutanol [PMID 29432896]; leflunomide [PMID 19751817, 28988120]; methyl methanesulfonate [PMID 23649840]; methylmercury chloride [PMID 23179753, 28001369]; p-chloromercuribenzoic acid [PMID 26272509, 27188386]; perfluorooctane-1-sulfonic acid [PMID 27153767, 37528559]; potassium chromate [PMID 22079256, 22714537]; sodium arsenite [PMID 28589171]; thimerosal [PMID 27188386]; torcetrapib [PMID 23228038]; trichostatin A [PMID 24935251]; valproic acid [PMID 17963808, 23179753, 25192806, 25979313, 27188386, 28001369 and 2 more].
CHD9 is in a complex with AR; ESR1; G3BP1; RORA.